A compound

Properties
  Formula: C15H24N5O17P3
  Exact mass: 639.038
  Mol weight: 639.2956

Name of this compound: ADPribose 2'-phosphate
KEGG compound C03246

Cross-references
  PubChem: 6116
  ChEBI: 37463
  PDB-CCD: A2R[PDBj]
  NIKKAJI: J700.060J
